mdh1ab (ZFIN:ZDB-GENE-030131-7655)
Organism: Danio rerio
Type: Gene Ontology causal activity model

Annotated activities:
- mdh1ab has L-malate dehydrogenase (NAD+) activity [PMID 12612830]
Other statements:
- L-malate dehydrogenase (NAD+) activity